Proposed molecular mechanisms of PAX3 in glioma pathogenesis and progression
Emerging Pathogenic and Prognostic Significance of Paired Box 3 (PAX3) Protein in Adult Gliomas. Efthalia Angelopoulou, et al. Transl Oncol. 2019 Oct;12(10):1357-1363. PMC6664158, F1

Proposed molecular mechanisms of PAX3 in glioma pathogenesis and progression. In glioma cells, the activation of the canonical Wnt pathway involves the binding of Wnt to the receptors of the frizzled (FZD) and to the low density lipoprotein-receptor-related protein (LRP) on the cellular membrane, resulting in a trimer complex formation that enters the cytoplasm. This complex promotes the phosphorylation and subsequent activation of the protein disheveled (DVL), leading to the inhibition of glycogen synthase kinase (GSK-3β). As a result, phosphorylated β-catenin escapes from degradation and translocates into the nucleus, where it can bind to T-cell transcription factor (TCF), leading to the abnormal transcription of target genes implicated in cell proliferation, apoptosis and migration, including CyclinD1, vascular endothelial growth factor (VEGF) and matrix metalloproteinase 7 (MMP7).Regarding the non-canonical Wnt signaling pathway, Wnt binds to FZD and activates the small GTPases, Rho and Rac, as well as JNK, resulting in cytoskeleton alterations and activation of transcription factors belonging to activator protein-1 (AP-1) family, which further regulate the expression of cell proliferation and apoptosis-associated genes. PAX3 has been shown to directly interact with β-catenin, and is also associated with reduction of JNK phosphorylation, as well as altered expression of VEGF, Myc, MMP7 and CyclinD1, implying its implication in both canonical and non-canonical Wnt pathway. In respect of brain glioma stem cells (BGSCs), PAX3 promotes their “dedifferentiation”, proliferation and invasivness by suppressing GFAP and p53 gene expression.

Automatic matches of the figure's words to Homo sapiens gene names (unchecked): GSK3B, CTNNB1, GFAP, CCND1, MMP7, PAX3
Automatic matches of the figure's words to Mus musculus gene names (unchecked): Ctnnb1, Gfap, Ccnd1, Mmp7, Pax3
